# attractin
KEGG ortholog K24332
Symbol: ATRN

Functional classification:
* KEGG Orthology (KO) > Brite Hierarchies > Protein families: signaling and cellular processes > Lectins
* Lectins > C-Type lectins > Others

Genes in model organisms:
* Homo sapiens (human): ATRNL1, ATRN
* Mus musculus (house mouse): Atrn, Atrnl1
* Drosophila melanogaster (fruit fly): dsd
* Caenorhabditis elegans (nematode): atrn-1
* Rattus norvegicus (rat): Atrnl1, Atrn
* Danio rerio (zebrafish): atrnl1b, atrn

References:
* Tang W et al. Secreted and membrane attractin result from alternative splicing of the human ATRN gene. Proc Natl Acad Sci U S A 97:6025-30 (2000) PMID:10811918
